Caption: Three major pathways potentially in conflict between the host metabolism and pathogen virulence. Adapted from Seifi et al. (). Differential expression in RNA-seq at 2 dpi are represented by colored squares for each gene coding for key enzyme. The patterns refer to categories described in Figure . The main enzymes implicated in the nitrogen remobilization away from infected tissues are GS, Gln Synthetase; GOGAT, Glutamate synthase; GDC, glycine decarboxylase; ASN, Asn synthetase. The main enzymes implicated in the cell death pathway linked to GS/GOGAT are ProDH, Proline dehydrogenase; ARGAH, P5C reductase, arginase; OAT, Ornithine carbamoyl transferase; NOS, nitric oxide synthase; PAO, polyamine oxidase; GSHS, glutathione synthetase; OsOXO1-4, Oxalate oxidases; OsGLO1, glycolate oxidase. The main enzymes for TCA cycle and GABA-shunt pathways are AST, Asp transaminase; GDH, glutamate dehydrogenase; GAD, glutamate decarboxylase; GABA-T, and SSADH.
Paper: Increase of Fungal Pathogenicity and Role of Plant Glutamine in Nitrogen-Induced Susceptibility (NIS) To Rice Blast. Huichuan Huang, et al. Front Plant Sci. 2017;8:265. PMC5329020, F4
Pathway figure: Three major pathways potentially in conflict between the host metabolism and pathogen virulence
